Pathway figure: Working model of Beta-Lap in acute pancreatitis
Paper: NAD+ augmentation ameliorates acute pancreatitis through regulation of inflammasome signalling. AiHua Shen, et al. Sci Rep. 2017;7:3006. PMC5462749, F8
Automatic matches of the figure's words to Homo sapiens gene names (unchecked): HMGB1, NLRP3, SIRT1

Caption: A working model of β-Lap in acute pancreatitis. In caerulein-induced AP, the decreased SIRT1 activity, caused by PARP activation-mediated reduction of intracellular NAD+ and the p53-microRNA-34a (miR-34a) pathway, induced NF-κB acetylation and inflammasome activation. β-Lap inhibited HMGB1 and ROS production. This attenuation, in turn, attenuated NF-κB activation and inflammasome signalling. Subsequently, β-Lap elevated intracellular NAD+ levels through NQO1 enzymatic action, which attenuated the caerulein-induced decrease in SIRT1 activity, resulting in amelioration of acute pancreatitis.
